Organism: Escherichia coli str. K-12 substr. MG1655
Source: Abasy Atlas
Method: natural decomposition of the regulatory network into locally independent modules

Genes:
- cvpA: membrane protein required for colicin V production
- glnB: PII
- hflD: lysogenization regulator
- prs: ribose-phosphate diphosphokinase
- purB: adenylosuccinate lyase
- purC: PurC
- purE: PurE
- purF: PurF
- purK: N5-carboxyaminoimidazole ribonucleotide synthetase monomer
- purL: phosphoribosylformylglycinamide synthetase
- purM: PurM
- purN: phosphoribosylglycinamide formyltransferase 1
- purR: PurR
- purT: phosphoribosylglycinamide formyltransferase 2
- pyrC: PyrC
- pyrD: dihydroorotate dehydrogenase, type 2
- speA: SpeA
- speB: SpeB
- ubiX: 3-octaprenyl-4-hydroxybenzoate decarboxylase together with UbiG

Regulatory module: Module M56.27: purine nucleotide biosynthetic process
Enriched processes: purine nucleotide biosynthetic process (GO:0006164, q = 1.4e-04); 'de novo' IMP biosynthetic process (GO:0006189, q = 3.2e-15); 'de novo' pyrimidine nucleobase biosynthetic process (GO:0006207, q = 1.1e-02); glutamine metabolic process (GO:0006541, q = 2.9e-02); spermidine biosynthetic process (GO:0008295, q = 8.0e-03); ribonucleoside monophosphate biosynthetic process (GO:0009156, q = 1.1e-03); putrescine biosynthetic process (GO:0009446, q = 1.1e-03); 'de novo' UMP biosynthetic process (GO:0044205, q = 8.0e-03)
